Organism: Homo sapiens

Steps, following the curated links (steps without a link are placed after those that make their inputs):

Step 1: CBL binds MET
Equation: HGF:p-4Y-MET dimer,(HGF:p-Y1003,4Y-METdimer) [plasma membrane] + CBL:GRB2,CBL [cytosol] → HGF:p-4Y-MET dimer:GRB2:CBL,(HGF:p-Y1003,4Y-MET dimer:CBL) [plasma membrane]
The E3 ubiquitin ligase CBL can bind to the MET receptor either indirectly, through GRB2, or directly, through phosphorylated tyrosine Y1003 of MET (Peschard et al. 2001, Taher et al. 2002, Peschard et al. 2004). The kinase responsible for Y1003 phosphorylation is not known. Y1003 has not been reported as a MET autophosphorylation site, and is implicated as a possible PKC-alpha target (Zhao et al. 2013). As CBL-mediated ubiquitination of MET happens in response to HGF stimulation (Taher et al. 2002, Abella et al. 2005), it is likely that MET autophosphorylation precedes MET phosphorylation at Y1003.
Where:
  HGF:p-4Y-MET dimer,(HGF:p-Y1003,4Y-METdimer) = any of HGF:p-4Y-MET dimer, HGF:p-Y1003,4Y-MET dimer
  HGF:p-4Y-MET dimer = complex of 2 HGF dimer:p-4Y-MET
  HGF dimer:p-4Y-MET = complex of p-4Y-MET {O4'-phospho-L-tyrosine at 1234, O4'-phospho-L-tyrosine at 1235, O4'-phospho-L-tyrosine at 1349, O4'-phospho-L-tyrosine at 1356}, HGF dimer
  HGF dimer = complex of HGF(495-728), HGF(32-494)
  HGF:p-Y1003,4Y-MET dimer = complex of 2 HGF dimer:p-Y1003,4Y-MET
  HGF dimer:p-Y1003,4Y-MET = complex of HGF dimer, p-Y1003,4Y-MET
  p-Y1003,4Y-MET: with O4'-phospho-L-tyrosine at 1003, O4'-phospho-L-tyrosine at 1234, O4'-phospho-L-tyrosine at 1235, O4'-phospho-L-tyrosine at 1349, O4'-phospho-L-tyrosine at 1356
  CBL:GRB2,CBL = any of CBL:GRB2, CBL
  CBL:GRB2 = complex of CBL, GRB2-1
  HGF:p-4Y-MET dimer:GRB2:CBL,(HGF:p-Y1003,4Y-MET dimer:CBL) = any of HGF:p-4Y-MET dimer:GRB2:CBL, HGF:p-Y1003,4Y-MET dimer:CBL
  HGF:p-4Y-MET dimer:GRB2:CBL = complex of CBL:GRB2, HGF:p-4Y-MET dimer
  HGF:p-Y1003,4Y-MET dimer:CBL = complex of CBL, HGF:p-4Y-MET dimer
Evidence (PubMed): 15123609, 16227611, 23624790, 11741535, 12244174
Follows, from another pathway: MET dimers autophosphorylate
Followed by: step 2

Step 2: MET phosphorylates CBL
Equation: ATP [cytosol] + HGF:p-4Y-MET dimer:GRB2:CBL,(HGF:p-Y1003,4Y-MET dimer:CBL) [plasma membrane] → ADP [cytosol] + HGF:p-4Y-MET dimer:GRB2:p-Y-CBL,(HGF:p-Y1003,4Y-MET dimer:p-Y-CBL) [plasma membrane]
Catalyst: HGF:p-4Y-MET dimer:GRB2:CBL,(HGF:p-Y1003,4Y-MET dimer:CBL) [plasma membrane], protein tyrosine kinase activity (active unit: HGF:p-4Y-MET dimer,(HGF:p-Y1003,4Y-METdimer)) (EC 2.7.10.2)
MET phosphorylates CBL on unknown tyrosine residues. This is thought to precede CBL-mediated MET ubiquitination and may promote stronger interaction of CBL with the activated MET receptor complex (Peschard et al. 2001, Petrelli et al. 2002).
Where:
  HGF:p-4Y-MET dimer:GRB2:p-Y-CBL,(HGF:p-Y1003,4Y-MET dimer:p-Y-CBL) = any of HGF:p-4Y-MET dimer:GRB2:p-Y-CBL, HGF:p-Y1003,4Y-MET dimer:p-Y-CBL
  HGF:p-4Y-MET dimer:GRB2:p-Y-CBL = complex of HGF:p-4Y-MET dimer, p-Y-CBL:GRB2
  p-Y-CBL:GRB2 = complex of GRB2-1, p-Y-CBL
  p-Y-CBL: with O4'-phospho-L-tyrosine
  HGF:p-Y1003,4Y-MET dimer:p-Y-CBL = complex of HGF:p-Y1003,4Y-MET dimer, p-Y-CBL
Evidence (PubMed): 11894096, 11741535
Followed by: step 3

Step 3: CBL monoubiquitinates activated MET
Equation: ubiquitin [cytosol] + HGF:p-4Y-MET dimer:GRB2:p-Y-CBL,(HGF:p-Y1003,4Y-MET dimer:p-Y-CBL) [plasma membrane] → HGF:MonoUb-K,p-4Y-MET dimer:GRB2:p-Y-CBL,(HGF:MonoUb-K,p-Y1003,4Y-MET dimer:p-Y-CBL) [plasma membrane]
Catalyst: HGF:p-4Y-MET dimer:GRB2:p-Y-CBL,(HGF:p-Y1003,4Y-MET dimer:p-Y-CBL) [plasma membrane], ubiquitin protein ligase activity (active unit: p-Y-CBL) (EC 2.3.2.-)
CBL monoubiquitinates activated MET receptor probably at multiple lysine residues, triggering MET endocytosis and degradation through the lysosomal route (Abella et al. 2005, Veiga and Cossart 2005). InlB, a cell wall protein of Listeria monocytogenes, binds to MET receptor as an HGF agonist. The subsequent CBL-mediated monoubiquitination of MET promotes endocytosis of bacteria and entry of Listeria monocytogenes into host cells (Veiga and Cossart 2005).
Where:
  ubiquitin = any of RPS27A(1-76), UBA52(1-76), UBB(1-76), UBB(77-152), UBB(153-228), UBC(1-76), UBC(77-152), UBC(153-228), UBC(229-304), UBC(305-380), UBC(381-456), UBC(457-532), UBC(533-608), UBC(609-684)
  HGF:MonoUb-K,p-4Y-MET dimer:GRB2:p-Y-CBL,(HGF:MonoUb-K,p-Y1003,4Y-MET dimer:p-Y-CBL) = any of HGF:MonoUb-K,p-4Y-MET dimer:GRB2:p-Y-CBL, HGF:MonoUb-K,p-Y1003,4Y-MET dimer:p-Y-CBL
  HGF:MonoUb-K,p-4Y-MET dimer:GRB2:p-Y-CBL = complex of HGF:MonoUb-K,p-4Y-MET dimer, p-Y-CBL:GRB2
  HGF:MonoUb-K,p-4Y-MET dimer = complex of 2 HGF dimer:MonoUb-K,p-4Y-MET
  HGF dimer:MonoUb-K,p-4Y-MET = complex of MonoUb-K,p-4Y-MET, HGF dimer
  MonoUb-K,p-4Y-MET: with O4'-phospho-L-tyrosine at 1234, O4'-phospho-L-tyrosine at 1235, O4'-phospho-L-tyrosine at 1349, O4'-phospho-L-tyrosine at 1356, ubiquitinylated lysine
  HGF:MonoUb-K,p-Y1003,4Y-MET dimer:p-Y-CBL = complex of HGF:MonoUb-K,p-Y1003,4Y-MET dimer, p-Y-CBL
  HGF:MonoUb-K,p-Y1003,4Y-MET dimer = complex of 2 HGF dimer:MonoUb-K,p-Y1003,4Y-MET
  HGF dimer:MonoUb-K,p-Y1003,4Y-MET = complex of HGF dimer, MonoUb-K,p-Y1003,4Y-MET
  MonoUb-K,p-Y1003,4Y-MET: with O4'-phospho-L-tyrosine at 1003, O4'-phospho-L-tyrosine at 1234, O4'-phospho-L-tyrosine at 1235, O4'-phospho-L-tyrosine at 1349, O4'-phospho-L-tyrosine at 1356, ubiquitinylated lysine
Evidence (PubMed): 16227611, 16113677
Followed by: step 4

Step 4: CBL recruits CIN85:endophilin to ubiquitinated MET
Equation: CIN85:endophilin [cytosol] + HGF:MonoUb-K,p-4Y-MET dimer:GRB2:p-Y-CBL,(HGF:MonoUb-K,p-Y1003,4Y-MET dimer:p-Y-CBL) [plasma membrane] → HGF:MonoUb-K,p-4Y-MET dimer:GRB2:p-Y-CBL,(HGF:MonoUb-K,p-Y1003,4Y-METdimer:p-Y-CBL):CIN85:endophillin [plasma membrane]
CBL recruits the complex of SH3KBP1 (CIN85) and endophilin to the activated MET receptor. While CIN85 and endophilin are not involved in CBL tyrosine phosphorylation by activated MET and CBL-mediated MET ubiquitination, they are required for internalization and degradation of the activated MET receptor (Petrelli et al. 2002). CIN85 likely functions as a homotetramer (Watanabe et al. 2000). Endophilin A1 (SH3GL2), A2 (SH3GL1) and A3 (SH3GL3), which function as homodimers, can all be recruited to the activated MET receptor, with SH3GL3 being the most extensively studied (Petrelli et al. 2002).
Where:
  CIN85:endophilin = complex of SH3KBP1 tetramer, SH3GLs
  SH3KBP1 tetramer = complex of 4 SH3KBP1
  SH3GLs = any of SH3GL2 dimer, SH3GL1 dimer, SH3GL3 dimer
  SH3GL2 dimer = complex of 2 SH3GL2
  SH3GL1 dimer = complex of 2 SH3GL1
  SH3GL3 dimer = complex of 2 SH3GL3
  HGF:MonoUb-K,p-4Y-MET dimer:GRB2:p-Y-CBL,(HGF:MonoUb-K,p-Y1003,4Y-METdimer:p-Y-CBL):CIN85:endophillin = complex of CIN85:endophilin, HGF:MonoUb-K,p-4Y-MET dimer:GRB2:p-Y-CBL,(HGF:MonoUb-K,p-Y1003,4Y-MET dimer:p-Y-CBL)
Evidence (PubMed): 11071869, 11894096
Followed by: step 5

Step 5: EPS15 and HGS bind ubiquitinated MET
Equation: EPS15:HGS:STAM [cytosol] + HGF:MonoUb-K,p-4Y-MET dimer:GRB2:p-Y-CBL,(HGF:MonoUb-K,p-Y1003,4Y-METdimer:p-Y-CBL):CIN85:endophillin,(MET:Ub-LRIG1) [plasma membrane] → HGF:MonoUb-K,p-4Y-MET dimer:GRB2:p-Y-CBL,(HGF:MonoUb-K,p-Y1003,4Y-METdimer:p-Y-CBL):CIN85:endophillin:EPS15:HGS:STAM,(MET:Ub-LRIG1:EPS15:HGS:STAM) [plasma membrane]
EPS15 and HGS (Hrs) both bind MET receptor ubiquitinated by CBL upon HGF stimulation. EPS15 and HGS, which together form a ternary complex with STAM proteins (Bache et al. 2003) are involved in activated MET receptor endocytosis and degradation through the lysosomal route (Hammond et al. 2003). EPS15 can simultaneously interact with ubiquitinated MET and MET-bound GRB2 (Parachoniak et al. 2009). HGS also binds to ubiquitinated LRIG1 and is involved in LRIG1-trigerred lysosomal downregulation of MET in the absence of HGF stimulation (Oh et al. 2014). MET phosphorylates EPS15, HGS and STAM, but the functional significance of this phosphorylation for MET downregulation is not known (Row et al. 2005, Parachoniak et al. 2009).
Where:
  EPS15:HGS:STAM = complex of HGS, STAM, Eps15
  STAM = any of STAM, STAM2
  HGF:MonoUb-K,p-4Y-MET dimer:GRB2:p-Y-CBL,(HGF:MonoUb-K,p-Y1003,4Y-METdimer:p-Y-CBL):CIN85:endophillin,(MET:Ub-LRIG1) = any of HGF:MonoUb-K,p-4Y-MET dimer:GRB2:p-Y-CBL,(HGF:MonoUb-K,p-Y1003,4Y-METdimer:p-Y-CBL):CIN85:endophillin, MET:Ub-LRIG1
  MET:Ub-LRIG1 = complex of Ub-LRIG1, MET
  Ub-LRIG1: with ubiquitinylated lysine
  HGF:MonoUb-K,p-4Y-MET dimer:GRB2:p-Y-CBL,(HGF:MonoUb-K,p-Y1003,4Y-METdimer:p-Y-CBL):CIN85:endophillin:EPS15:HGS:STAM,(MET:Ub-LRIG1:EPS15:HGS:STAM) = complex of EPS15:HGS:STAM, HGF:MonoUb-K,p-4Y-MET dimer:GRB2:p-Y-CBL,(HGF:MonoUb-K,p-Y1003,4Y-METdimer:p-Y-CBL):CIN85:endophillin,(MET:Ub-LRIG1)
Evidence (PubMed): 19109251, 24828152, 15828871, 12551915, 12686592

Step 6: MET binds LRIG1
Equation: LRIG1 + MET → MET:LRIG1
Location: plasma membrane
LRIG1 can bind the MET receptor in the absence of HGF-mediated MET activation and trigger MET downregulation in a CBL-independent manner (Shattuck et al. 2007). MET targeting by the therapeutic antibody SAIT301 leads to LRIG1-mediated MET degradation through the lysosomal route. LRIG1-mediated MET downregulation requires ubiquitination of LRIG1 by an unknown ubiquitin ligase and can be inhibited by the ubiqitin hydrolase USP8, which deubiquitinates LRIG1 (Oh et al. 2014, Lee et al. 2014). Ubiquitinated LRIG1 binds to HGS (Hrs), a protein involved in clathrin-mediated endocytosis, and LRIG1 and MET co-localize with the lysosomal marker LAMP1 (Oh et al. 2014).
Where:
  MET:LRIG1 = complex of LRIG1, MET
Evidence (PubMed): 23208509, 24828152, 17178829
Followed by: step 7

Step 7: LRIG1 undergoes ubiquitination
Equation: MET:LRIG1 [plasma membrane] + ubiquitin [cytosol] → MET:Ub-LRIG1 [plasma membrane]
Catalyst: unknown ubiquitin ligase [cytosol], ubiquitin protein ligase activity (EC 2.3.2.-)
Upon binding to MET, LRIG1 undergoes ubiquitination by an unknown ubiquitin ligase (Oh et al. 2014).
Evidence (PubMed): 24828152
Followed by: step 8

Step 8: USP8 deubiquitinates LRIG1
Equation: MET:Ub-LRIG1 [plasma membrane] + H2O [cytosol] → MET:LRIG1 [plasma membrane] + ubiquitin [cytosol]
Catalyst: USP8 [cytosol], cysteine-type deubiquitinase activity (EC 3.4.19.12)
The ubiquitin hydrolase USP8 can deubiquitinate LRIG1, thus interfering with LRIG1-mediated MET downregulation (Oh et al. 2014).
Evidence (PubMed): 24828152

Step 9: PTPN1 and PTPN2 dephosphorylate MET
Equation: HGF:p-4Y-MET dimer [plasma membrane] + 4 H2O [cytosol] → 4 Pi [cytosol] + HGF:p-2Y-MET dimer [plasma membrane]
Catalyst: PTPN1,PTPN2 [cytosol], protein tyrosine phosphatase activity (EC 3.1.3.48)
Protein tyrosine phosphatases PTPN1 (PTP1B) and PTPN2 (TCPTP) can dephosphorylate MET at tyrosine residues Y1234 and Y1235 in the activation loop of the MET kinase domain, resulting in the inhibition of MET catalytic activity (Sangwan et al. 2008).
Where:
  HGF:p-2Y-MET dimer = complex of 2 HGF dimer:p-Y1349,Y1356-MET
  HGF dimer:p-Y1349,Y1356-MET = complex of HGF dimer, p-2Y-MET
  p-2Y-MET: with O4'-phospho-L-tyrosine at 1349, O4'-phospho-L-tyrosine at 1356
  PTPN1,PTPN2 = any of PTPN1, PTPN2
Evidence (PubMed): 18819921
Follows, from another pathway: MET dimers autophosphorylate

Step 10: PTPRJ dephosphorylates MET
Equation: HGF:p-4Y-MET dimer [plasma membrane] + 2 H2O [cytosol] → HGF:p-3Y-MET dimer [plasma membrane] + 2 Pi [cytosol]
Catalyst: PTPRJ [plasma membrane], protein tyrosine phosphatase activity (EC 3.1.3.48)
PTPRJ (DEP1) protein tyrosine phosphatase dephosphorylates MET tyrosine residue Y1349. As Y1349 is a GAB1 docking site, PTPRJ-mediated dephosphorylation of MET prevents GAB1 binding to MET and activation of MET-initiated GAB1 signaling. PTPRJ can also dephosphorylate MET at Y1365, which is of unknown importance (Palka et al. 2003).
Where:
  HGF:p-3Y-MET dimer = complex of 2 HGF dimer:p-3Y-MET
  HGF dimer:p-3Y-MET = complex of HGF dimer, p-4Y-MET {O4'-phospho-L-tyrosine at 1234, O4'-phospho-L-tyrosine at 1235, O4'-phospho-L-tyrosine at 1356}
Evidence (PubMed): 12475979
Follows, from another pathway: MET dimers autophosphorylate

Genes (sub-pathways included) (25): 7748, 8966, C113802, C119619, CBL, EPS15, GRB2, HGF, HGS, LRIG1, MET, PTPN1, PTPN2, PTPRJ, RPS27A, SH3GL1, SH3GL2, SH3GL3, SH3KBP1, STAM, STAM2, UBA52, UBB, UBC, USP8

Pathway: Negative regulation of MET activity
Reactome R-HSA-6807004

Part of: Signaling by MET
Sub-pathways:
- Drug-mediated inhibition of MET activation

Signaling by MET receptor is negatively regulated mainly by MET receptor dephosphorylation or MET receptor degradation. Protein tyrosine phosphatase PTPRJ dephosphorylates MET tyrosine residue Y1349, thus removing the docking site for the GAB1 adapter (Palka et al. 2003). Protein tyrosine phosphatases PTPN1 and PTPN2 dephosphorylate MET tyrosines Y1234 and Y1235 in the kinase activation loop, thus attenuating catalytic activity of MET (Sangwan et al. 2008). The E3 ubiquitin ligase CBL promotes ubiquitination of the activated MET receptor and subsequent MET degradation. CBL contains a RING finger domain that engages E2 protein ubiquitin ligases to mediate ubiquitination of MET, which may occur at the cell membrane or in the early endocytic compartment. Ubiquitinated MET is degraded in a late endosomal or lysosomal compartment in a proteasome-dependent manner. The involvement of proteasome in MET degradation seems to be indirect, through an effect on MET endocytic trafficking (Jeffers et al. 1997, Peschard et al. 2001, Hammond et al. 2001, Petrelli et al. 2002). LRIG1 promotes lysosome-dependent degradation of MET in the absence of HGF-mediated activation (Lee et al. 2014, Oh et al. 2014).
MET-mediated activation of RAS signaling is inhibited by MET receptor binding to MUC20 (Higuchi et al. 2004) or RANBP10 (Wang et al. 2004).
Evidence (PubMed): 12475979, 23208509, 24828152, 15314156, 11420688, 11894096, 18819921, 9001234, 11741535, 14684163